H4C9 (histone cluster 1, H4i)
Signalling relations curated in SPIKE. Organism: Homo sapiens.

- Member of: H4 (family)
- Interacts with: TNFRSF1A (Y2H) [PMID 17145710]; MAP3K7 (Y2H) [PMID 17145710]; TAF1 (IP) [PMID 16713569]; GRB2 (Y2H) [PMID 17145710]; MAP3K1 (Y2H) [PMID 17145710]; MAP3K3 (Y2H) [PMID 17145710]; DAXX (Y2H) [PMID 17145710]; DEK (Y2H) [PMID 17145710]